Glycolysis in Ogataea parapolymorpha (strain ATCC 26012 / BCRC 20466 / JCM 22074 / NRRL Y-7560 / DL-1) (Yeast) (Hansenula polymorpha)

Class: Carbohydrate degradation

Sub-pathway: pyruvate from D-glyceraldehyde 3-phosphate
Step 1 of 5: Glyceraldehyde-3-phosphate dehydrogenase, gene GPD, UniProt O59841, EC 1.2.1.12
  D-glyceraldehyde 3-phosphate + phosphate + NAD(+) = (2R)-3-phospho-glyceroyl phosphate + NADH + H(+) [RHEA:10300]
  Location: Cytoplasm
